Organism: Pseudomonas aeruginosa PAO1
Location: Cytoplasmic
General function: metabolic process
Specific function: oxidoreductase activity

Protein: probable short-chain dehydrogenase (PA5521)